4-amino-4-deoxy-alpha-L-arabinose undecaprenyl phosphate biosynthesis in Escherichia coli O157:H7

Class: Glycolipid biosynthesis

Sub-pathway: 4-amino-4-deoxy-alpha-L-arabinose undecaprenyl phosphate from UDP-4-deoxy-4-formamido-beta-L-arabinose and undecaprenyl phosphate
Step 1 of 2: Undecaprenyl-phosphate 4-deoxy-4-formamido-L-arabinose transferase, gene arnC (Z3512), UniProt Q8XDZ5, EC 2.4.2.53
  UDP-4-deoxy-4-formamido-beta-L-arabinose + di-trans,octa-cis-undecaprenyl phosphate = 4-deoxy-4-formamido-alpha-L-arabinopyranosyl di-trans,octa-cis-undecaprenyl phosphate + UDP [RHEA:27722]
  Location: Cell inner membrane; Multi-pass membrane protein
  Evidence for the pathway: by sequence model
Step 2 of 2: Probable 4-deoxy-4-formamido-L-arabinose-phosphoundecaprenol deformylase ArnD, gene arnD (Z3514), UniProt Q8XDZ2, EC 3.5.1.n3
  4-deoxy-4-formamido-alpha-L-arabinopyranosyl di-trans,octa-cis-undecaprenyl phosphate + H2O = 4-amino-4-deoxy-alpha-L-arabinopyranosyl di-trans,octa-cis-undecaprenyl phosphate + formate [RHEA:27734]
  Evidence for the pathway: by sequence model
